7,9,12-Octaketide intermediate 3 <=> Octaketide bicyclic intermediate + H2O
KEGG reaction R09305

Equation
7,9,12-Octaketide intermediate 3 <=> Octaketide bicyclic intermediate + H2O

Compounds
  H2O (C00001, H2O)
  7,9,12-Octaketide intermediate 3 (C18329, C16H15O6SR)
  Octaketide bicyclic intermediate (C18353, C16H13O5R)

Pathways
  Biosynthesis of type II polyketide products (map01057)
  Metabolic pathways (map01100)
  Biosynthesis of secondary metabolites (map01110)

Modules
  Type II polyketide backbone biosynthesis, acyl-CoA + malonyl-CoA => polyketide (M00778)

Enzymes
  (EC 4.-.-.-)

Orthologs
  cyclase (actIV, K05555)

Comment
  cyclase, actIV
